IcaR - Staphylococcaceae
Staphylococcaceae, RegPrecise 3

Biological process: Intercellular adhesion
Regulator family: TetR
Regulator type: Transcription factor
Regulation mode: repressor
Genomes: Staphylococcus aureus subsp. aureus N315 (5 genes); Staphylococcus capitis SK14 (5 genes)
Most common sites: ACCTACCTTTCGTTAGTTAGGT, ACCTAACTAACGAAAGGTAGGT

Regulated gene orthologs, most conserved first:
- icaR (icaADBC operon transcriptional regulator): 2 of 2 genomes (SA2458, STACA0001_0089)
- icaA (polysaccharide intercellular adhesin biosynthesis N-glycosyltransferase (EC 2.4.-.-)): 2 of 2 genomes (SA2459, STACA0001_0088)
- icaD (polysaccharide intercellular adhesin biosynthesis protein): 2 of 2 genomes (SA2460, STACA0001_0087)
- icaB (polysaccharide intercellular adhesin biosynthesis deacetylase (EC 3.-.-.-)): 2 of 2 genomes (SA2461, STACA0001_0086)
- icaC (polysaccharide intercellular adhesin biosynthesis protein): 2 of 2 genomes (SA2462, STACA0001_0085)
